Organism: Acinetobacter baumannii (strain AB307-0294)

Sub-pathway: UMP from uracil
Step 1 of 1: Uracil phosphoribosyltransferase, gene upp (ABBFA_002849), UniProt B7GZA8, EC 2.4.2.9
  UMP + diphosphate = 5-phospho-alpha-D-ribose 1-diphosphate + uracil [RHEA:13017]
  Cofactors: Mg(2+)
  Regulation: Allosterically activated by GTP.
  Function: Catalyzes the conversion of uracil and 5-phospho-alpha-D-ribose 1-diphosphate (PRPP) to UMP and diphosphate.
  Evidence for the pathway: by sequence model

Pathway: UMP biosynthesis via salvage pathway (pyrimidine metabolism) in Acinetobacter baumannii (strain AB307-0294).
